Reactions and enzymes of one metabolic pathway
1. L-arginine = agmatine + CO2
   enzyme: ornithine decarboxylase (EC 4.1.1.17) [Homo sapiens ODC1; Mus musculus Odc1; Saccharomyces cerevisiae S288C SPE1; Escherichia coli K-12 speC, speF]; arginine decarboxylase (EC 4.1.1.19) [Escherichia coli K-12 adiA, speA; Arabidopsis thaliana ADC1, ADC2; Bacillus subtilis subsp. subtilis str. 168 speA]
   note: natural substrates
   ids: KEGG R00566; MetaCyc ARGDECARBOX-RXN; SABIO-RK 594; BRENDA BR279
2. agmatine + H2O = N-carbamoylputrescine + NH3
   enzyme: agmatine deiminase (EC 3.5.3.12) [Arabidopsis thaliana AIH]
   note: natural substrates
   ids: KEGG R01416; MetaCyc AGMATINE-DEIMINASE-RXN; SABIO-RK 1603; BRENDA BR22722
3. N-carbamoylputrescine + H2O = putrescine + CO2 + NH3
   enzyme: N-carbamoylputrescine amidase (EC 3.5.1.53) [Arabidopsis thaliana CPA]
   note: natural substrates
   ids: KEGG R01152; MetaCyc N-CARBAMOYLPUTRESCINE-AMIDASE-RXN; SABIO-RK 1393; BRENDA BR22697
Gene names in square brackets are Swiss-Prot proteins with that EC number.

Pathway: L-arginine degradation IV (arginine decarboxylase/agmatine deiminase pathway) (MetaCyc pathway; reactions matched in BKMS-react)